MNXR200757: reaction in the MetaNetX namespace

Reaction: a 2'-deoxyribose 5'-monophosphate in double-stranded DNA (MNXM1563200) + 1-methyladenine (MNXM735901) = an N(1)-methyl-2'-deoxyadenosine in double-stranded DNA (MNXM1563201) + H2O (WATER)
Not balanced or not checked.
Compounds:
- a 2'-deoxyribose 5'-monophosphate in double-stranded DNA (MNXM1563200; rheaG:14231)
- 1-methyladenine (MNXM735901; chebi:18083), C6H7N5, charge 0, SMILES CN1C=NC2=NC=NC2=C1N
- an N(1)-methyl-2'-deoxyadenosine in double-stranded DNA (MNXM1563201; rheaG:14236)
- H2O (WATER; mnx:WATER), H2O, charge 0, SMILES [H]O[H]

The same reaction in each source database:
- Rhea 55612: an N(1)-methyl-2'-deoxyadenosine in double-stranded DNA + H2O = 1-methyladenine + a 2'-deoxyribose 5'-monophosphate in double-stranded DNA + H(+)
